Organism: Homo sapiens
Modification: phosphorylation

Substrates and sites (the sources may list a subunit or partner of the modifying enzyme):
EGFR: Tyr1016 [KEA; PMID 15618223]
FYN: Tyr531 [Reactome, SIGNOR; PMID 17507376, 9535845]
INSR: Tyr1185 [KEA, NCI-PID; PMID 10852715, 1321126, 1599438, 8244979]; Tyr1189 [KEA, NCI-PID; PMID 11850117, 1321126, 1599438, 8244979]; Tyr1190 [KEA, NCI-PID; PMID 11850117, 1321126, 1599438, 8244979]; Tyr1355 [KEA, NCI-PID; PMID 10940390, 1321126, 1599438, 8244979]; Tyr1361 [KEA, NCI-PID; PMID 10940390, 1321126, 1599438, 8244979]
LYN: Tyr397 [SIGNOR; PMID 15537644]
[this protein]: Tyr798 [SIGNOR; PMID 7518772]
SRC: Tyr530 [NCI-PID, SIGNOR; PMID 10228160, 10698938, 11238661, 16227616, 17974954, 7691597]

Enzyme: PTPRA
Protein name: Receptor-type tyrosine-protein phosphatase alpha